Organism: Saccharomyces cerevisiae S288C
Source: YHTP2008, clusters from affinity purification and mass spectrometry

Subunits:
- DDI1
- PMT4

Complex: High-throughput cluster 295